Regulator: UDP-N-acetyl-alpha-D-glucosamine
Type: small molecule
Organism: Homo sapiens
Identifier: CHEBI:16264

Targets:
1. UDP-N-acetyl-alpha-D-glucosamine (small molecule) up-regulates the quantity of N-acyl-D-mannosamine 6-phosphate(2-) (small molecule) as its precursor. PMID 10745088